EC 3.4.22.10: streptopain (BRENDA) (part 1 of 2)
Reaction: preferential cleavage with hydrophobic residues at P2, P1 and P1'
Class: Hydrolases > Acting on peptide bonds (peptidases) > Cysteine endopeptidases
Synonyms: More, Streptococcus peptidase A, Streptococcus protease, EC 3.4.4.18, Streptococcal cysteine proteinase, Steptococcus proteinase, proteinase, streptococcal, SCP, Spe B, streptococcal erythrogenic toxin B, streptococcal pyrogenic exotoxin B, SPP, SpeB, streptococcal proteinase, interleukin-1beta convertase, pyrogenic exotoxin B, streptococcal pyrogenic exotoxin B/cysteine protease, SPE B/SCP, SPE B protease, streptococcal cysteine protease, IdeS, IgG-degrading enzyme of Streptococcus pyogenes, SpcCEP, streptococcal pyogenic exotoxin B, streptopain

Liu, T.Y.; Elliott, S.D. Streptococcal proteinase (1971), The Enzymes, 3rd Ed. (Boyer, P. D. , ed. ), 3, 609-647.
Organisms: Streptococcus sp.
Protein: hemolytic
Substrates and products: benzyloxycarbonyl-Glu-p-nitrophenyl ester + H2O -> ?; benzyloxycarbonyl-Glu-Phe + H2O -> ?; benzyloxycarbonyl-Gly-p-nitrophenyl ester + H2O -> benzyloxycarbonyl-Gly + p-nitrophenol; benzyloxycarbonyl-Nle-p-nitrophenyl ester + H2O -> ?; benzyloxycarbonyl-Nle-Phe + H2O -> ?; N-benzyloxycarbonyl-Gly-p-nitrophenyl ester + H2O -> N-benzyloxycarbonyl-Gly + 4-nitrophenol; Nalpha-benzyloxycarbonyl-Lys-Phe + H2O -> ?; Nalpha-benzyloxycarbonyl-Nepsilon-t-butyloxycarbonyl-Lys-Phe + H2O -> ?; Nalpha-benzyloxycarbonyl-Nepsilon-tosyl-Lys-p-nitrophenyl ester + H2O -> Nalpha-benzyloxycarbonyl-Nepsilon-tosyl-Lys + p-nitrophenol; Nalpha-benzyloxycarbonyl-Phe-Tyr + H2O -> ?; Nepsilon-benzyloxycarbonyl-Lys-p-nitrophenyl ester + H2O -> Nepsilon-benzyloxycarbonyl-Lys + 4-nitrophenol
Metals and ions: bisulfite (reduction is essential for catalytic activity); cyanide (reduction is essential for catalytic activity)
Activators (+): dithiothreitol (reduction is essential for catalytic activity); thioethanol (reduction is essential for catalytic activity, once the enzyme is activated by the reducing agent, the presence of the activator is no longer necessary for catalytic activity); thioglycolic acid (reduction is essential for catalytic activity)
Inhibitors (-): 2,4-dinitrofluorobenzene; Benzyloxycarbonyl-Gly-Phe (competitive against benzyloxycarbonyl-Phe-Tyr); iodoacetamide; iodoacetic acid; methyliodine; NEM; Sodium tetrathionate; Tosyl-norleucine-Phe (competitive against benzyloxycarbonyl-norleucine-Phe)
KM: effect of pH-value on the Km-value for benzyloxycarbonyl-Lys-p-nitrophenyl ester; 0.22 mM for benzyloxycarbonyl-Lys-p-nitrophenyl ester (pH 4.27); 0.262 mM for benzyloxycarbonyl-Lys-p-nitrophenyl ester (pH 6.35); 0.494 mM for benzyloxycarbonyl-Lys-p-nitrophenyl ester (pH 4.49); 2.28 mM for benzyloxycarbonyl-Lys-Phe; 2.64 mM for Nalpha-benzyloxycarbonyl-Nepsilon-t-butyloxycarbonyl-Lys-Phe; 3.88 mM for benzyloxycarbonyl-Glu-Phe; 5.05 mM for Nalpha-benzyloxycarbonyl-Lys-Phe
kcat: effect of pH-value on the turnover numer for benzyloxycarbonyl-Lys-p-nitrophenyl ester; 1.09 s-1 for benzyloxycarbonyl-Lys-Phe; 2.3 s-1 for benzyloxycarbonyl-Glu-Phe; 5.05 s-1 for Nalpha-benzyloxycarbonyl-Lys-Phe; 8.6 s-1 for Nalpha-benzyloxycarbonyl-Nepsilon-t-butyloxycarbonyl-Lys-Phe; 29.7 s-1 for benzyloxycarbonyl-Lys-p-nitrophenyl ester (pH 4.27); 89.8 s-1 for benzyloxycarbonyl-Lys-p-nitrophenyl ester (pH 4.49); 142 s-1 for benzyloxycarbonyl-Lys-p-nitrophenyl ester (pH 6.35)
Post-translational modification: side-chain modification
Molecular weight: 32000 Da (high-speed equilibrium ultracentrifugation); 33590 Da (determination of amino acid composition)
pH stability: 4.5-9.5 (unstable below pH 4.5 and above pH 9.5)
Thermal stability: 25 °C (0.1 N HCl, 2 h, denaturation of the zymogen); 60 °C (irreversible inactivation); 100 °C (pH 6.7, 10 min, denaturation of the zymogen)
Stability: 0.1 N HCl or 0.01 N NaOH, room temperature, 2 h, denaturation; 0.1 N HCl, 2 h, denaturation of the zymogen; 0.5% SDS, denaturation; 8 M urea plus reducing agent, 20% of proteolytic activity is provided; EDTA, 0.001 M, stabilizes
Storage: -20°C, stable for at least 2 years
Renaturation: 90% renaturation provided the denatured zymogen is solubilized with urea or guanidinium chloride and given time to refold

Ashbaugh, C.D.; Warren, H.B.; Carey, V.J.; Wessels, M.R. Molecular analysis of the role of the group A streptococcal cysteine protease, hyaluronic acid capsule, and M protein in a murine model of human invasive soft-tissue infection (1998), J. Clin. Invest., 102, 550-560.
Organisms: Streptococcus sp.
Natural substrates and products: the enzyme is not critical for the development of tissue necrosis, bacteremia and lethal infection in a murine model of human necrotizing fascilitis

Doran, J.D.; Nomizu, M.; Takebe, S.; Menard, R.; Griffith, D.; Ziomek, E. Autocatalytic processing of the streptococcal cysteine protease zymogen: processing mechanism and characterization of the autoproteolytic cleavage sites (1999), Eur. J. Biochem., 263, 145-151.
Organisms: Streptococcus pyogenes, Streptococcus pyogenes B220
Substrates and products: 3-aminobenzoyl-Ala-Ala-Ile-Lys-Ala-Gly-Ala-Arg + H2O -> ? [Streptococcus pyogenes, Streptococcus pyogenes B220]; 3-aminobenzoyl-Ala-Glu-Ile-Lys-Gln-Pro-Val-Val + H2O -> ? [Streptococcus pyogenes]; 3-aminobenzoyl-Asp-Lys-Val-Asn-Leu-Gly-Gly-Glu + H2O -> ? [Streptococcus pyogenes, Streptococcus pyogenes B220]; 3-aminobenzoyl-Glu-Gln-Ile-Lys-Glu-Asn-Lys-Lys + H2O -> ? [Streptococcus pyogenes, Streptococcus pyogenes B220]; 3-aminobenzoyl-Thr-Thr-Thr-Ala-Gly-Thr-Ala-Glu + H2O -> ? [Streptococcus pyogenes, Streptococcus pyogenes B220]; benzyloxycarbonyl-Val-Arg-4-methylcoumarinyl-7-amide + H2O -> ? [Streptococcus pyogenes, Streptococcus pyogenes B220]
KM: 0.193 mM for benzyloxycarbonyl-Val-Arg-4-methylcoumarinyl-7-amide [Streptococcus pyogenes]
kcat: 0.042 s-1 for benzyloxycarbonyl-Val-Arg-4-methylcoumarinyl-7-amide [Streptococcus pyogenes]
Post-translational modification: side-chain modification (autocatalytic maturation of the zymogen proceeds through the sequential appearance of at least six intermediates, resulting from cleavage after Lys26, Asn41, Lys101, Ala112 and Lys118) [Streptococcus pyogenes]
Cloning: expression in Escherichia coli, the zymogen proSCP is secreted to the Escherichia coli periplasm followed by subsequent cleavage of the signal peptide [Streptococcus pyogenes]

Green, G.D.J.; Shaw, E. Peptidyl diazomethyl ketones are specific inactivators of thiol proteinases (1981), J. Biol. Chem., 256, 1923-1928.
Organisms: Streptococcus sp.
Inhibitors (-): benzyloxycarbonyl-Ala-Ala-CHN2; benzyloxycarbonyl-Ala-Ala-Pro-CHN2; benzyloxycarbonyl-Ala-Phe-Ala-CHN2; Benzyloxycarbonyl-Phe-Ala-CHN2; benzyloxycarbonyl-Phe-Gly-CHN2; benzyloxycarbonyl-Phe-Gly-Phe-CHN2; Gly-Phe-CHN2

Kortt, A.A.; Wysocki, J.R.; Liu, T.Y. Primary structure of streptococcal proteinase. I Isolation, composition, and amino acid sequences of the tryptic and chymotryptic peptides of cyanogen bromide fragments 1 to 4 (1976), J. Biol. Chem., 251, 1941-1947.
Organisms: Streptococcus sp.
Molecular weight: primary structure

Berge, A.; Björck, L. Streptococcal cysteine proteinase releases biologically active fragments of streptococcal surface proteins (1995), J. Biol. Chem., 270, 9862-9867.
Organisms: Streptococcus pyogenes
Natural substrates and products: by removal of M1 protein and protein H from the streptococcal surface the enzyme regulates the bacterial cell-cell interactions, and perhaps also interactions with epithelial cells. Through expression of streptopain the enzyme can modify the composition of the surface proteins in response to environmental conditions. Such a mechanism will facilitate the adaption of the bacterium to its host
Substrates and products: D-Ile-Pro-Arg-p-nitroanilide + H2O -> ?; an unprotonated imidazole ring and the protonated form of the single sulfhydryl group are essential for activity; the enzyme also at low concentrations efficiently removes M1 protein and protein H from the streptococcal surface
Inhibitors (-): trans-epoxysuccinyl-L-leucylamido-(4-guanidino)butane
Localisation: extracellular
Post-translational modification: side-chain modification (complete removal of the 118 amino acids from the SCP zymogen results in formation of SCP)

Tai, J.Y.; Kortt, A.A.; Liu, T.Y.; Elliott, S.D. Primary structure of streptococcal proteinase. III. Isolation of cyanogen bromide peptides: complete covalent structure of the polypeptide chain (1976), J. Biol. Chem., 251, 1955-1959.
Organisms: Streptococcus sp.
Molecular weight: primary structure

Kortt, A.A.; Liu, T.Y. On the mechanism of action of streptococcal proteinase. I. Active-site titration (1973), Biochemistry, 12, 320-327.
Organisms: Streptococcus sp.
Inhibitors (-): HgCl2; sulfite

Kortt, A.A.; Liu, T.Y. On the mechanism of action of streptococcal proteinase. II. Comparison of the kinetics of proteinase- and papain-catalyzed hydrolysis of N-acylamino acid esters (1973), Biochemistry, 12, 328-337.
Organisms: Streptococcus sp.
Substrates and products: benzyloxycarbonyl-Ala + H2O -> ?; benzyloxycarbonyl-Gly-Gly-p-nitrophenyl ester + H2O -> ?; cinnamoyl-Gly-p-nitrophenyl ester + H2O -> cinnamoyl-Gly + 4-nitrophenol; N-benzoyl-Gly-p-nitrophenyl ester + H2O -> N-benzoyl-Gly + 4-nitrophenol; N-benzyloxycarbonyl-Ala-p-nitrophenyl ester + H2O -> N-benzyloxycarbonyl-Ala + 4-nitrophenol; N-benzyloxycarbonyl-Gly + H2O -> ?; N-benzyloxycarbonyl-Gly-p-nitrophenyl ester + H2O -> N-benzyloxycarbonyl-Gly + 4-nitrophenol; p-nitrobenzyloxycarbonyl-Gly-p-nitrophenyl ester + H2O -> p-nitrobenzyloxycarbonyl-Gly + 4-nitrophenol; t-butyloxycarbonyl-Gly-p-nitrophenyl ester + H2O -> t-butyloxycarbonyl-Gly + 4-nitrophenol; tert-butyloxycarbonyl-Ala-p-nitrophenyl ester + H2O -> tert-butyloxycarbonyl-Ala + 4-nitrophenol
KM: effect of methanol of Km-value for N-benzyloxycarbonyl-L-Ala, p-nitrophenyl alpha-N-benzyloxycarbonyl-L-Lys and N-benzyloxycarbonyl-Gly; 0.0236 mM for N-benzyloxycarbonyl-Gly-p-nitrophenyl ester; 0.063 mM for p-nitrobenzyloxycarbonyl-Gly-p-nitrophenyl ester; 0.132 mM for N-benzyloxycarbonyl-Ala-p-nitrophenyl ester; 0.334 mM for cinnamoyl-Gly-p-nitrophenyl ester; 0.422 mM for N-benzoyl-Gly-p-nitrophenyl ester; 0.438 mM for t-butyloxycarbonyl-Gly-p-nitrophenyl ester; 0.61 mM for tert-butyloxycarbonyl-Ala-p-nitrophenyl ester
kcat: 0.147 s-1 for t-butyloxycarbonyl-Gly-p-nitrophenyl ester; 0.21 s-1 for N-benzoyl-Gly-p-nitrophenyl ester; 1.15 s-1 for p-nitrobenzyloxycarbonyl-Gly-p-nitrophenyl ester; 1.52 s-1 for cinnamoyl-Gly-p-nitrophenyl ester; 4.31 s-1 for tert-butyloxycarbonyl-Ala-p-nitrophenyl ester; 9.4 s-1 for N-benzyloxycarbonyl-Gly-p-nitrophenyl ester; 118 s-1 for N-benzyloxycarbonyl-Ala-p-nitrophenyl ester

Kortt, A.A.; Liu, T.Y. On the mechanism of action of streptococcal proteinase. 3. The effect of pH, organic solvents, and deuterium oxide on the proteinase-catalyzed hydrolysis of N-acylamino acid esters (1973), Biochemistry, 12, 338-345.
Organisms: Streptococcus sp.
Substrates and products: Nalpha-benzyloxycarbonyl-Lys-p-nitrophenyl ester + H2O -> ?; Nalpha-benzyloxycarbonyl-Lys-phenyl ester + H2O -> Nalpha-benzyloxycarbonyl-Lys + phenol; p-nitrophenyl-benzyloxycarbonyl-L-Ala + H2O -> ?
Inhibitors (-): 1,3-Dibromoacetone (rapid and complete loss of activity); acetonitrile (mixed type); dimethyl sulfoxide (competitive)
KM: effect of pH-value on the Km-value for phenyl alpha-N-benzyloxycarbonyl-L-lysinate; 0.588 mM for Nalpha-benzyloxycarbonyl-Lys-p-nitrophenyl ester (at pH 7.25); 0.605 mM for Nalpha-benzyloxycarbonyl-Lys-p-nitrophenyl ester (at pH 6.73); 0.637 mM for Nalpha-benzyloxycarbonyl-Lys-p-nitrophenyl ester (at pH 6.99); 0.664 mM for Nalpha-benzyloxycarbonyl-Lys-p-nitrophenyl ester (at pH 6.21); 0.667 mM for Nalpha-benzyloxycarbonyl-Lys-p-nitrophenyl ester (at pH 5.53)
kcat: effect of pH-value on the turnover number for phenyl alpha-N-benzyloxycarbonyl-L-lysinate; 174 s-1 for Nalpha-benzyloxycarbonyl-Lys-phenyl ester (at pH 7.25); 176 s-1 for Nalpha-benzyloxycarbonyl-Lys-p-nitrophenyl ester (at pH 5.53); 178 s-1 for Nalpha-benzyloxycarbonyl-Lys-p-nitrophenyl ester (at pH 6.73); 182 s-1 for Nalpha-benzyloxycarbonyl-Lys-p-nitrophenyl ester (at pH 6.21); 190 s-1 for Nalpha-benzyloxycarbonyl-Lys-p-nitrophenyl ester (at pH 6.99)

Elliott, S.D.; Liu, T.Y. Streptococcal proteinase (1970), Methods Enzymol., 19, 252-261.
Organisms: Streptococcus sp.
Substrates and products: insulin + H2O -> ? (reduced carboxymethylated phenylalanine chain, one of the most rapidly hydrolyzed Phe-Tyr linkages is in the Phe-Phe-Tyr sequence); Nalpha-benzyloxycarbonyl-Lys-Phe + H2O -> ?; Nalpha-benzyloxycarbonyl-Phe-Tyr + H2O -> ?
Activators (+): Reducing agent (once the enzyme is activated by a reducing agent, the presence of the activator is no longer necessary for the catalytic activity)
Inhibitors (-): iodoacetamide; iodoacetic acid; NEM; Sodium tetrathionate
Molecular weight: 32000 Da (ultracentrifugation)
Storage: stored under nitrogen, 0.01 mM EDTA, 3-5% loss of activity per week

Stockbauer, K.E.; Magoun, L.; Liu, M.; Burns, E.H.; Gubba, S.; Renish, S.; Pan, X.; Bodary, S.C.; Baker, E.; Coburn, J.; Leong, J.M.; Musser, J.M. A natural variant of the cysteine protease virulence factor of group A Streptococcus with an arginine-glycine-aspartic acid (RGD) motif preferentially binds human integrins alphavbeta3 and alphaIIbbeta3 (1999), Proc. Natl. Acad. Sci. USA, 96, 242-247.
Organisms: Streptococcus sp.
Protein: group A
Natural substrates and products: critical virulence factor for invasive disease episode. Binds host cell integrins alphaVbeta3 and alphaIIbbeta3 through an RGD motif
Localisation: extracellular
Names used: streptococcal pyrogenic exotoxin B

Burns, E.H.; Marciel, A.; Musser, J.M. Structure-function and pathogenesis studies of Streptococcus pyogenes extracellular cysteine protease (1997), Adv. Exp. Med. Biol., 418, 589-592.
Organisms: Streptococcus pyogenes
Localisation: extracellular
Post-translational modification: side-chain modification (autocatalytic processing of the 40000 Da zymogen to the 28000 Da mature form)
Variants: C192S (no autocatalytic processing of the 40000 Da zymogen to the 28000 Da mature form, no proteolytic activity)

Liu, T.Y.; Elliott, S.D. Streptococcal proteinase: the zymogen to enzyme transformation (1965), J. Biol. Chem., 240, 1138-1142.
Organisms: Streptococcus pyogenes
Post-translational modification: side-chain modification

Gerwin, B.I.; Stein, W.H.; Moore, S. On the specificity of streptococcal proteinase (1966), J. Biol. Chem., 241, 3331-3339.
Organisms: Streptococcus sp.
Substrates and products: insulin + H2O -> ? (reduced carboxymethylated phenylalanine chain, one of the most rapidly hydrolyzed Phe-Tyr linkages is in the Phe-Phe-Tyr sequence); Nalpha-benzyloxycarbonyl-Phe-Phe + H2O -> ?; Nalpha-benzyloxycarbonyl-Phe-Tyr + H2O -> ?
Inhibitors (-): Nalpha-benzyloxycarbonyl-Phe-Phe (strong inhibition of hydrolysis of Nalpha-benzyloxycarbonyl-Phe-Tyr)

Burns, E.H.; Marciel, A.M.; Musser, J.M. Activation of a 66-kilodalton human endothelial cell matrix metalloprotease by Streptococcus pyogenes extracellular cysteine protease (1996), Infect. Immun., 64, 4744-4750.
Organisms: Streptococcus pyogenes
Natural substrates and products: the enzyme activates a 66000 Da matrix metalloprotease produced by human endothelial cells, a process that may contribute to endothelial cell damage, tissue destruction, and hemodynamic derangement

Herwald, H.; Collin, M.; Muller-Esterl, W.; Björck, L. Streptococcal cysteine proteinase releases kinins: a virulence mechanism (1996), J. Exp. Med., 184, 665-673.
Organisms: Streptococcus pyogenes
Natural substrates and products: release of biological active kinins from kininogens present in human plasma
Substrates and products: H-kininogen + H2O -> biologically active kinins
Inhibitors (-): benzyloxycarbonyl-Leu-Val-Gly-CHN2 (inhibits kininogen degradation)
Localisation: extracellular

Chaussee, M.S.; Phillips, E.R.; Ferretti, J.J. Temporal production of streptococcal erythrogenic toxin B (streptococcal cysteine proteinase) in response to nutrient depletion (1997), Infect. Immun., 65, 1956-1959.
Organisms: Streptococcus pyogenes
Protein: NZ131
Natural substrates and products: the enzyme is secreted under conditions of starvation and may be involved in nutrient acquisition
Localisation: extracellular
Names used: Spe B; streptococcal erythrogenic toxin B

Tsai, P.J.; Kuo, C.F.; Lin, K.Y.; Lin, Y.; Lei, H.Y.; Chen, F.F.; Wang, J.R.; Wu, J.J. Effect of group A streptococcal cysteine protease on invasion of epithelial cells (1998), Infect. Immun., 66, 1460-1466.
Organisms: Streptococcus pyogenes
Natural substrates and products: the enzyme can enhance the invasion ability of group A streptococci in human respiratory epithelial cells; the enzyme is an important virulence factor
Inhibitors (-): trans-epoxysuccinyl-L-leucylamido-(4-guanidino)butane

Matsuka, Y.V.; Pillai, S.; Gubba, S.; Musser, J.M.; Olmstedt, S.B. Fibrinogen cleavage by the Streptococcus pyogenes extracellular cysteine protease and generation of antibodies that inhibit enzyme proteolytic activity (1999), Infect. Immun., 67, 4326-4333.
Organisms: Streptococcus pyogenes
Substrates and products: casein + H2O -> ? (bovine); Fibrinogen + H2O -> ? (human fibrinogen)
Inhibitors (-): antibodies produced against the r28-kDa truncated form of the C192 mutant enzyme effectively inhibit digestion of casein or fibrinogen by cysteine protease wheras antibodies generated against the r40-kDA form of the mutant have no significant effect on proteolysis

Lukomski, S.; Montgomery, C.A.; Rurangirwa, J.; Geske, R.S.; Barrish, J.P.; Adams, G.J.; Musser, J.M. Extracellular cysteine protease produced by Streptococcus pyogenes participates in the pathogenesis of invasive skin infection and dissemination in mice (1999), Infect. Immun., 67, 1779-1788.
Organisms: Streptococcus pyogenes
Natural substrates and products: the expression of the enzyme contributes to soft tissue pathology, including necrosis, and is required for efficient systemic dissemination of the organism from the initial site of skin inoculation
Localisation: extracellular

Eriksson, A.; Norgren, M. The superantigenic activity of streptococcal pyrogenic exotoxin B is independent of the protease activity (1999), FEMS Immunol. Med. Microbiol., 25, 355-363.
Organisms: Streptococcus sp., Streptococcus sp. T10BW
Substrates and products: interleukin-1beta precursor + H2O -> interleukin-1beta + interleukin-1beta propeptide [Streptococcus sp., Streptococcus sp. T10BW]
Inhibitors (-): benzyloxycarbonyl-Asn-Val-Gly-CHN2 (inhibition of protease activity, no influence on the superantigenic properties of the enzyme) [Streptococcus sp.]

von Pawel-Rammingen, U.; Johansson, B.P.; Bjorck, L. IdeS, a novel streptococcal cysteine proteinase with unique specificity for immunoglobulin G (2002), EMBO J., 21, 1607-1615.
Organisms: Streptococcus pyogenes
Natural substrates and products: thus, although IgG might by a substrate for SpeB under certain environmental conditions, it seems unlikely that SpeB is part of the first line of defense against specific antibodies. Even though SpeB might not be directly involved in the attenuation of the adaptive immune response, its proteolytic activity towards streptococcal surface proteins, including IgG-binding proteins and the streptococcal C5a peptidase, could certainly be important for the modulation of the complement system
Substrates and products: IgA + H2O -> ? (degradation of the carboxy-terminal part of the heavy chain); IgD + H2O -> ? (degradation of the carboxy-terminal part of the heavy chain); IgE + H2O -> ? (degradation of the carboxy-terminal part of the heavy chain); IgG + H2O -> Fab fragment + Gc fragments (the enzyme cleaves IgG in the flexible hinge region of the IgG heavy chain, generating two Fab fragments and Fc fragment. SpeB cleaves the heavy chain at a defined site between glycine residues 236 and 237); IgM + H2O -> ? (degradation of the carboxy-terminal part of the heavy chain)
Post-translational modification: proteolytic modification (SpeB is secreted as a 40000 Da proenzyme that is converted into a mature 28000 Da active proteinase by autocatalytic cleavage)
Names used: SpeB

Eriksson, A.; Norgren, M. Cleavage of antigen-bound immunoglobulin G by SpeB contributes to streptococcal persistence in opsonizing blood (2003), Infect. Immun., 71, 211-217.
Organisms: Streptococcus sp., Streptococcus sp. T1BRB
Protein: strainT1BRB [Streptococcus sp., Streptococcus sp. T1BRB]
Natural substrates and products: IgG + H2O -> ? (the ability to cleave off the Fc part of antigen-bound IgG contributes to the escape of group A streptococci from opsonophygocytosis while not interfering with the formation of a host-like coat by unspecific IgG binding) [Streptococcus sp., Streptococcus sp. T1BRB]
Substrates and products: IgG + H2O -> ? (cleaves off the Fc part of antigen-bound IgG, the cleavage of IgG is not species restricted) [Streptococcus sp., Streptococcus sp. T1BRB]
Names used: SpeB [Streptococcus sp.]

Kagawa, T.F.; Cooney, J.C.; Baker, H.M.; McSweeney, S.; Liu, M.; Gubba, S.; Musser, J.M.; Baker, E.N. Crystal structure of the zymogen form of the group A Streptococcus virulence factor SpeB: an integrin-binding cysteine protease (2000), Proc. Natl. Acad. Sci. USA, 97, 2235-2240.
Organisms: Streptococcus pyogenes
Protein: speB (P0C0J0)
Crystal structure: hanging drop vapour diffusion method, the crystal structure of the C47S mutant zymogen 40000 Da form expressed in Escherichia coli and its SeMet-substituted form, at 1.6 A resolution, reveals that the protein is a distant homologue of the papain superfamily

Anderson, E.T.; Winter, L.A.; Fernsten, P.; Olmsted, S.B.; Matsuka, Y.V. The pro-sequence domain of streptopain directs the folding of the mature enzyme (2005), Arch. Biochem. Biophys., 436, 297-306.
Organisms: Streptococcus pyogenes
Reaction and mechanism: preferential cleavage with hydrophobic residues at P2, P1 and P1' (catalytic residue Cys192)
Substrates and products: the enzyme performs autolytic processing to the mature protein, interaction overview; resorufin-labeled casein + H2O -> ?
Inhibitors (-): trans-epoxysuccinyl-L-leucylamido-(4-guanidino)butane (i.e. E64)
Post-translational modification: proteolytic modification (the enzyme performs autolytic processing to the 28 kDa mature protein, the 12 kDa pro-sequence domain, residues 28-145, directs the folding of the mature enzyme, overview)
Variants: C192S (inactive mutant)
Subunits: the recombinant 12 kDa pro-sequence domain of the enzyme directs the folding of the mature enzyme, interaction overview
Molecular weight: 12000 Da (pro-sequence, gel filtration); 28000 Da (mature enzyme, gel filtration)
pH optimum: 7.4 (assay at)
Temperature optimum: 25 °C (assay at)
Crystal structure: analysis of a crystal structure model of the zymogen
Cloning: expression of 12 kDa pro-sequence domain of the enzyme in Escherichia coli, expression of mature enzyme in Escherichia coli in inclusion bodies
Purification: recombinant pro-sequence domain and refolded mature enzyme from Escherichia coli by affinity chromatography
Renaturation: refolding of denatured recombinant mature wild-type enzyme from inclusion bodies in 100 mM Na-acetate, pH 4.5, 8 M urea, 10 mM DTT, and 280 mM NaCl, by rapid dilution 1:20 into phosphate buffered saline, pH 7.4, with 10 mM DTT

Tsao, N.; Tsai, W.H.; Lin, Y.S.; Chuang, W.J.; Wang, C.H.; Kuo, C.F. Streptococcal pyrogenic exotoxin B cleaves properdin and inhibits complement-mediated opsonophagocytosis (2006), Biochem. Biophys. Res. Commun., 339, 779-784.
Organisms: Streptococcus pyogenes
Natural substrates and products: properdin + H2O -> ? (cleavage of properdin leads to inhibition of complement-mediated opsonophagocytosis and bacterial killing by neutrophils, alternative complement pathway overview)
Substrates and products: properdin + H2O -> ?
Post-translational modification: proteolytic modification (the enzyme performs autolytic processing to the mature 28 kDa protein by removal of an about 117 amino-acid peptide from the N-terminus)
Variants: C192S (inactive mutant)
Subunits: x * 28000, mature enzyme, SDS-PAGE
Molecular weight: 28000 Da (x * 28000, mature enzyme, SDS-PAGE)
Cloning: expression of His-tagged wild-type and mutant C192S enzymes in Escherichia coli strain BL21(DE3)
Purification: recombinant His-tagged wild-type and mutant C192S enzymes from Escherichia coli strain BL21(DE3) by nickel affinity chromatography, the wild-type enzyme autoprocesses during purification to the mature 28 kDa protein
Names used: Spe B; streptococcal pyrogenic exotoxin B

Watts, A.B.; Brocklehurst, K. Streptopain (2004), Handbook of Proteolytic Enzymes (Barrett, A. J. , Rawlings, N. D. , Woessner, J. F. , eds. )Academic Press, 2, 1245-1249.
Organisms: Streptococcus pyogenes
Protein: the enzyme is expressed in all strains
Reaction and mechanism: preferential cleavage with hydrophobic residues at P2, P1 and P1' (the catalytic residue is His195 forming an ion pair with the single Cys47 residue)
Natural substrates and products: streptopain shows strepadhesin activity, independent of protease activity, mediated by a cell surface adhesin and controlled by the multiple gene regulator Mga
Substrates and products: Fibronectin + H2O -> ?; human interleukin 1beta precursor + H2O -> human interleukin 1beta + human interleukin 1beta signal peptide; insulin beta chain + H2O -> ? (reduced and carboxylated substrate, cleavage of the linkage Phe25-Tyr26); cleavage site specificity, overview, the enzyme prefers cleavage of Phe-Tyr bonds, the enzyme shows poor activity with trypsin substrates fibrin, casein, and gelatin from human and rabbit; Vitronectin + H2O -> ?
Post-translational modification: proteolytic modification (the enzyme performs autolytic processing to the mature 28 kDa protein by removal of an about 117 amino-acid peptide from the N-terminus)
Variants: C47S (crystal structure analysis)
Subunits: x * 40000, immature zymogen, x * 28000, mature processed enzyme; primary, and tertiary structure
Molecular weight: 28000 Da (x * 40000, immature zymogen, x * 28000, mature processed enzyme); 40000 Da (x * 40000, immature zymogen, x * 28000, mature processed enzyme)
Crystal structure: purified recombinant mutant C47S, X-ray diffraction crystal structure determination and analysis at 1.6 A resolution
Cloning: expression of mutant C47S
Names used: interleukin-1beta convertase; the enzyme belongs to the peptidase family C10; pyrogenic exotoxin B; SpeB; Streptococcal cysteine proteinase; streptococcal proteinase; Streptococcus peptidase A

Ohkuni, H.; Todome, Y.; Watanabe, Y.; Ishikaw, T.; Takahashi, H.; Kannari, Y.; Kato, H.; Uchiyama, T.; Saito, H.; Fischetti, V.A.; Zabriskie, J.B. Studies of recombinant streptococcal pyrogenic exotoxin B/cysteine protease (rSPE B/SCP) in the skin of guinea pigs & the release of histamine from cultured mast cells & basophilic leukocytes (2004), Indian J. Med. Res., 119 Suppl, 33-36.
Organisms: Streptococcus pyogenes
Natural substrates and products: the enzyme is a virulence factor of Streptococcus pyogenes inducing the release of histamine in mast cells, basophils, and mononuclear cells, and increasing capillary permeability and histamine release in skin of guinea pigs, the recombinant enzyme shows mitogenic activity with human T-cells
Inhibitors (-): trans-epoxysuccinyl-L-leucylamido-(4-guanidino)butane (i.e. E64, inhibits the capillary permeability increasing effect of the enzyme)
Names used: SPE B/SCP; streptococcal pyrogenic exotoxin B/cysteine protease

Tsai, W.H.; Chang, C.W.; Chuang, W.J.; Lin, Y.S.; Wu, J.J.; Liu, C.C.; Chang, W.T.; Lin, M.T. Streptococcal pyrogenic exotoxin B-induced apoptosis in a549 cells is mediated by a receptor- and mitochondrion-dependent pathway (2004), Infect. Immun., 72, 7055-7062.
Organisms: Streptococcus pyogenes, Streptococcus pyogenes A-20
Natural substrates and products: the enzyme can induce apoptosis in A549 cells, the induction of apoptosis in cells requires the protease activity and the propper enzyme size of 28 kDa, cell binding activity of processed and unprocessed wild-type and mutant enzymes, the induction can be prevented by inhibition of caspase-8, induction cascade, overview [Streptococcus pyogenes, Streptococcus pyogenes A-20]
Substrates and products: the enzyme performs autolytic activity and also cleaves the inactive mutant C192S [Streptococcus pyogenes, Streptococcus pyogenes A-20]
Inhibitors (-): trans-epoxysuccinyl-L-leucylamido-(4-guanidino)butane (i.e. E64, complete inhibition at 0.016 mM) [Streptococcus pyogenes]
Post-translational modification: proteolytic modification (the enzyme performs autolytic processing to the mature 28 kDa protein by removal of an about 117 amino-acid peptide from the N-terminus) [Streptococcus pyogenes]
Variants: C192S (inactive mutant) [Streptococcus pyogenes]
Subunits: x * 42000, immature zymogen, x * 28000, mature processed enzyme [Streptococcus pyogenes]
Molecular weight: 28000 Da (x * 42000, immature zymogen, x * 28000, mature processed enzyme) [Streptococcus pyogenes]; 42000 Da (x * 42000, immature zymogen, x * 28000, mature processed enzyme) [Streptococcus pyogenes]
Thermal stability: 100 °C (10 min, inactivation) [Streptococcus pyogenes]
Cloning: expression of wild-type and inactive mutant enzyme in Escherichia coli strain BL21(DE3) and in A-549 cells [Streptococcus pyogenes]
Purification: recombinant wild-type and inactive mutant enzyme from Escherichia coli by affinity chromatography [Streptococcus pyogenes]
Names used: Spe B [Streptococcus pyogenes]; SPE B protease [Streptococcus pyogenes]; streptococcal pyrogenic exotoxin B [Streptococcus pyogenes]

Wei, L.; Pandiripally, V.; Gregory, E.; Clymer, M.; Cue, D. Impact of the SpeB protease on binding of the complement regulatory proteins factor H and factor H-like protein 1 by Streptococcus pyogenes (2005), Infect. Immun., 73, 2040-2050.
Organisms: Streptococcus pyogenes
Natural substrates and products: Fba + H2O -> ? (a cell surface factor H- and factor H-like protein 1-binding protein of epithelial human cells, the enzyme inhibits complement regulatory protein factor H- and factor H-like protein 1 binding by proteolysis of the Fba protein, overview)
Substrates and products: Fba + H2O -> ? (a cell surface factor H- and factor H-like protein 1-binding protein of epithelial human cells)
Localisation: extracellular
pH optimum: 5 (assay at)
Temperature optimum: 37 °C (assay at)
Names used: SPE B protease

Chiang-Ni, C.; Wang, C.H.; Tsai, P.J.; Chuang, W.J.; Lin, Y.S.; Lin, M.T.; Liu, C.C.; Wu, J.J. Streptococcal pyrogenic exotoxin B causes mitochondria damage to polymorphonuclear cells preventing phagocytosis of group A streptococcus (2006), Med. Microbiol. Immunol., 195, 55-63.
Organisms: Streptococcus pyogenes
Natural substrates and products: the enzyme inactivates the metabolic activity of polymorphonuclear cells, the enzyme causes mitochondria damage to polymorphonuclear cells preventing phagocytosis of group A Streptococcus, it is essential for bacterial survival in blood, mechanism, overview
Activators (+): incubation with human alveolar basal epithelial A549 cells induce enzyme expression
Variants: C192S (inactive mutant); construction of an isogenic inactive mutant strain M6
pH optimum: 8 (assay at)
Temperature optimum: 37 °C (assay at)
Cloning: gene speB, native expression pattern, expression of wild-type and mutant enzymes in Escherichia coli strain DH5alpha
Names used: SpeB; streptococcal pyrogenic exotoxin B